Organism: Homo sapiens

Complexes listed under this subunit:
1. [this subunit] x2 [PDB; PDB:5izm, PDB:5izl, PDB:5izk]

Subunit: EEFSEC